Candidate Homo sapiens genes, from OCR of the figure and alias matching: CFTR, CXCR3, GLA, IFNG

Caption: The CXCR3/PLC/IP3/IP3R signaling pathway stimulated by PT. Schematic representation of the signaling pathway stimulated by the binding of gliadin peptides (PT) to the IEC membrane receptor CXCR3. CXCR3 is a GPCR that activates PLC enzymatic activity through the involvement of a G protein. Active PLC cleaves PIP2 into DAG and IP3. The latter binds to its specific receptor, the IP3R calcium channel located in the ER membranes. This induces the efflux of calcium from the ER into the cytosol, altering the redox status of the organelle, which impairs its folding capacity and triggers the unfolded protein response (UPR). As a result, downstream effects include dysregulation of TG2 and CXCR3 gene expression, disruption of gut permeability, and the production of pro-inflammatory cytokines, which are key features of celiac disease (CD)
Paper: The CXCR3/PLC/IP3-IP3R axis is responsible for the ignition of UPR in intestinal epithelial cells exposed to gliadin peptide, during the onset of celiac disease. Romina Monzani, et al. Biol Direct. 2025;20(NA). PMC11956425, F5
Pathway figure: CXCR3/PLC/IP3/IP3R signaling pathway stimulated by PT
